Reaction: 16-methyl-hexa-decanoyl-ACP [side 1] = 16-methyl-hexa-decanoyl-ACP [side 2]
Mass and charge balanced. Transport between compartments.
Compounds:
- 16-methyl-hexa-decanoyl-ACP (MNXM1091633; biggM:16mhdACP)

The same reaction in each source database:
- BiGG: 16-methyl-hexa-decanoyl-ACP [model boundary] = 16-methyl-hexa-decanoyl-ACP [extracellular]

Names: 16-methyl-hexa-decanoyl-ACP exchange

Source identifiers: BiGG EX_16mhdACP_e
MetaNetX MNXR156302
